# Trastuzumab deruxtecan (USAN/INN)
KEGG drug D11529
Also called: Trastuzumab deruxtecan (genetical recombination) (JAN); Fam-trastuzumab deruxtecan-nxki; Enhertu (TN)

[Properties]
* Formula: C6460H9972N1724O2014S44. (C52H57FN9O13)8
* Exact mass: 153607.1079
* Mol weight: 153702.05
* Type: Antibody-drug conjugate

[Efficacy]
* Antineoplastic

[Diseases]
* Breast cancer (HER2 positive)
* Breast cancer (HER2 low)
* Non-small cell lung cancer (HER2 mutant)
* Gastric cancer (HER2 positive)
* Solid tumor (HER2 positive IHC 3+)

[Targets]
* ERBB2* (HER2, CD340) [HSA_VAR:2064v1]
* TOP1

[Pathways of the targets]
* EGFR tyrosine kinase inhibitor resistance (hsa01521)
* ErbB signaling pathway (hsa04012)
* Pathways in cancer (hsa05200)

[Networks]
* Non-small cell lung cancer (nt06266)
* Breast cancer (nt06270)

[Class]
* Antineoplastic
* DG01918  Tyrosine kinase inhibitor
* DG01917  Receptor tyrosine kinase inhibitor
* DG03158  HER2 inhibitor

[Classification]
* Anatomical Therapeutic Chemical (ATC) classification > L ANTINEOPLASTIC AND IMMUNOMODULATING AGENTS > L01 ANTINEOPLASTIC AGENTS > L01F MONOCLONAL ANTIBODIES AND ANTIBODY DRUG CONJUGATES > L01FD HER2 (Human Epidermal Growth Factor Receptor 2) inhibitors > L01FD04 Trastuzumab deruxtecan
* USP drug classification > Antineoplastics > Monoclonal Antibody/Antibody-Drug Conjugate > Anti-HER2 Antibodies > Fam-Trastuzumab Deruxtecan
* Therapeutic category of drugs in Japan > 4  Agents affecting cellular function > 42  Antineoplastics > 429  Miscellaneous > 4291  Other Antitumors
* Drug groups > Antineoplastic > DG01918  Tyrosine kinase inhibitor > DG01917  Receptor tyrosine kinase inhibitor > DG03158  HER2 inhibitor
* Target-based classification of drugs > Protein kinases > Receptor tyrosine kinases (RTK) > EGFR family > ERBB2* (HER2, CD340) [HSA_VAR:2064v1]
* Target-based classification of drugs > Enzymes > Isomerases (EC5) > DNA topoisomerase > TOP1
* New drug approvals in the USA [br08319.html] > New molecular entities and new therapeutic biological products
* New drug approvals in Europe [br08329.html] > European public assessment reports (EPAR) authorised medicine
* New drug approvals in Japan [br08318.html] > Drugs with new active ingredients
* New drug approvals in the USA, Europe and Japan [br08328.html] > Approval dates by FDA, EMA and PMDA
* Pharmacogenomic biomarkers [br08341.html] > Somatic variations in targeted cancer therapies

[Comment]
* Therapeutic category: 4291
* ATC code: L01FD04
* Product: D11529<JP/US>

[Cross-references]
* CAS: 1826843-81-5
* PubChem: 384585505
